coq-3, Protein COQ-3 (Caenorhabditis elegans)

Lipid-related gene in the LIPID MAPS Proteome Database (LMP007874). Gene ID 178403. UniProt O18235.

Synonyms: CELE_Y57G11C.11
GO function: 2-polyprenyl-6-methoxy-1,4-benzoquinone methyltransferase activity (IEA); methyltransferase activity (ISS)
GO process: methylation (ISS); nematode larval development (IMP); ubiquinone biosynthetic process (IMP)
GO component: extrinsic component of mitochondrial inner membrane (ISS); mitochondrial inner membrane (ISS)
Domains: S-adenosyl-L-methionine-dependent methyltransferase; Ubiquinone biosynthesis O-methyltransferase